Causal activity model. Organism: Danio rerio.

1. activity of kcng4b [mutant phenotype: PMID 38492873]
   is causally upstream of or within otic vesicle development [mutant phenotype: PMID 38492873]
2. activity of kcng4b [mutant phenotype: PMID 38492873]
   is causally upstream of or within otolith morphogenesis [mutant phenotype: PMID 38492873]
Other statements:
- kcng4b
- molecular_function
- otic vesicle development
- otolith morphogenesis

Gene products: kcng4b

Model: Otolith morphogenesis enabled by kcng4b Drer